EC 1.14.13.11: trans-cinnamate 4-monooxygenase (BRENDA)
Synonyms: BnC4H-1, BnC4H-2, C4H, CA4H, CA4Hase, cinnamate 4-hydroxylase, cinnamate 4-monooxygenase, cinnamate hydroxylase, cinnamate-4-hydroxylase, cinnamic 4-hydroxylase, cinnamic acid 4-hydroxylase, cinnamic acid 4-monooxygenase, cinnamic acid p-hydroxylase, CsC4H, CYP 73, CYP73, CYP73A1, CYP73A10, CYP73A24, CYP73A32, CYP73A5, Cytochrome P450 73, cytochrome P450 cinnamate 4-hydroxylase, hydroxylase, cinnamate 4-, More, oxygenase, cinnamate 4-mono-, P450C4H, RsC4H, SmC4H, t-cinnamic acid hydroxylase, trans-cinnamate 4-hydroxylase, trans-cinnamic acid 4-hydroxylase